EC 1.1.1.414: L-galactonate 5-dehydrogenase (BRENDA)
Synonyms: Bvu0222, L-galactonate dehydrogenase, YjjN
MetaCyc pathways: L-galactonate degradation

Protein:
- Escherichia coli [Cooper 1979]
- lgaC (A6KWY5); Phocaeicola vulgatus, Phocaeicola vulgatus DSM 1447 [Hobbs 2014]
- lgoD (Q8XB60); Escherichia coli [Kuivanen 2014]

Natural substrates and products:
- L-galactonate + NAD+ -> D-tagaturonate + NADH + H+ (preferred substrate); Escherichia coli [Kuivanen 2014]
- L-galactonate + NAD+ -> D-tagaturonate + NADH + H+ (the enzyme participates in an L-galactonate degradation pathway); Phocaeicola vulgatus, Phocaeicola vulgatus DSM 1447, Escherichia coli [Hobbs 2014, Cooper 1979]
- L-gulonate + NAD+ -> D-fructuronate + NADH + H+; Escherichia coli [Kuivanen 2014]

Substrates and products:
- enzyme YjjN is an L-galactonate 5-dehydrogenase having activity also for L-gulonate. Reaction product identification by GC/MS analysis. No activity with substrates of similar structure, L-fuconate and L-lyxonate. And no activity with L-mannonate, L-rhamnonate, D-gulonate, D-galacturonate, D-glucuronate, D-gluconate, D-lyxonate, D-xylonate, D-ribonate, D-arabonate, D-mannonate, D-erythronate, D-glucose, D-xylitol, D-sorbitol, glucooctanic acid, and meso-galactarate. The hydroxyl group at the C6 seems to be essential for the activity; Escherichia coli [Kuivanen 2014]
- no oxidation of D-arabinonate and L-xylonate; Phocaeicola vulgatus, Phocaeicola vulgatus DSM 1447 [Hobbs 2014]
- D-tagaturonate + NADH + H+ -> L-galactonate + NAD+; Phocaeicola vulgatus, Phocaeicola vulgatus DSM 1447 [Hobbs 2014]
- L-fuconate + NAD+ -> ?; Phocaeicola vulgatus, Phocaeicola vulgatus DSM 1447 [Hobbs 2014]
- L-galactonate + NAD+ -> D-tagaturonate + NADH + H+; Phocaeicola vulgatus, Phocaeicola vulgatus DSM 1447 [Hobbs 2014]
- L-galactonate + NAD+ -> D-tagaturonate + NADH + H+ (no activity with NADP+); Escherichia coli [Cooper 1979]
- L-gluconate + NAD+ -> ? (the value of kcat/Km for the oxidation of L-galactonate is 2 orders of magnitude greater than the oxidation of L-gluconate); Phocaeicola vulgatus [Hobbs 2014]

Cofactors:
- no activity with NADP+; Escherichia coli [Kuivanen 2014]
- NAD+; Escherichia coli [Kuivanen 2014]

Metals and ions:
- Zn2+ (Zn2+-dependent enzyme); Phocaeicola vulgatus [Hobbs 2014]
- Zn2+ (required, zinc enzyme); Escherichia coli [Kuivanen 2014]

KM:
- 0.036 mM for L-galactonate (pH 8.0, 30°C); Phocaeicola vulgatus [Hobbs 2014]
- 0.51 mM for L-gluconate (pH 8.0, 30°C); Phocaeicola vulgatus [Hobbs 2014]
- 0.55 mM for D-tagaturonate (pH 7.0, 30°C); Phocaeicola vulgatus [Hobbs 2014]
- 19.5 mM for L-galactonate (pH 8.0, temperature not specified in the publication, recombinant enzyme); Escherichia coli [Kuivanen 2014]

kcat:
- 0.2 s-1 for L-gluconate (pH 8.0, 30°C); Phocaeicola vulgatus [Hobbs 2014]
- 0.51 s-1 for L-galactonate (pH 8.0, temperature not specified in the publication, recombinant enzyme); Escherichia coli [Kuivanen 2014]
- 0.6 s-1 for L-galactonate (pH 8.0, 30°C); Phocaeicola vulgatus [Hobbs 2014]
- 90 s-1 for D-tagaturonate (pH 7.0, 30°C); Phocaeicola vulgatus [Hobbs 2014]

kcat/KM:
- 0.03 mM-1 s-1 for L-galactonate (pH 8.0, temperature not specified in the publication, recombinant enzyme); Escherichia coli [Kuivanen 2014]
- 0.17 mM-1 s-1 for L-galactonate (pH 8.0, 30°C); Phocaeicola vulgatus [Hobbs 2014]
- 0.2 mM-1 s-1 for L-fuconate (pH 8.0, 30°C); Phocaeicola vulgatus [Hobbs 2014]
- 0.39 mM-1 s-1 for L-gluconate (pH 8.0, 30°C); Phocaeicola vulgatus [Hobbs 2014]
- 160 mM-1 s-1 for D-tagaturonate (pH 7.0, 30°C); Phocaeicola vulgatus [Hobbs 2014]

Function:
- evolution (YjjN belongs to the zinc-containing alcohol dehydrogenase family. This protein family contains dimeric or tetrameric proteins that coordinate two zinc atoms per subunit. Four conserved cysteine residues, that coordinate the zinc atoms and an aspartate residue predicting NAD+ specificity are found from the YjjN sequence (C92, C95, C98, C106, and D193)); Escherichia coli [Kuivanen 2014]
- metabolism (the enzyme catalyzes the first step in the hexuronate catabolism in Escherichia coli, overview); Escherichia coli [Kuivanen 2014]
- metabolism (the enzyme participates in an L-galactonate degradation pathway); Phocaeicola vulgatus, Escherichia coli [Hobbs 2014, Cooper 1979]

Expression:
- up-regulated (transcription of yjjN is upregulated during growth on L-galactonate); Escherichia coli [Kuivanen 2014]

Source tissue:
- the strain O157:H7 shows the ability to grow on L-galactonate as a sole carbon source; Escherichia coli [Kuivanen 2014]

Variants:
- deletion of the gene results in a strain with the impaired ability to grow on L-galactonate as a sole carbon source; Escherichia coli [Kuivanen 2014]
- up (the enzyme is present in cells grown on L-galactonate, or on glycerol plus L-galactonate, at specific activity of 0.00013 mM/min*mg protein, When the cells are grown on glycerol or galacturonate, no L-galactonate oxidoreductase activity can be detected, suggesting that it is an inducible enzyme); Escherichia coli [Cooper 1979]

pH optimum:
- 8 (with L-galactonate, recombinant enzyme); Escherichia coli [Kuivanen 2014]

pH range:
- 7-9 (the optimum pH for the activity with L-galactonate is pH 8.0 while the remaining activity at pH 7.0, pH 7.5, and pH 9.0 is 73%, 97%, and 0 %, respectively); Escherichia coli [Kuivanen 2014]

Temperature optimum:
- 30 °C (assay at); Phocaeicola vulgatus [Hobbs 2014]

Storage:
- 4°C, purified recombinant His-tagged enzyme, stability of enzyme YjjN seems to be rather poor since the activity of purified protein decreases dramatically when stored at 4°C overnight; Escherichia coli [Kuivanen 2014]

Cloning:
- expression in Escherichia coli BL21(DE3); Phocaeicola vulgatus [Hobbs 2014]
- gene yjjN, recombinant expression of His-tagged enzyme in Escherichia coli strain BL21(DH3); Escherichia coli [Kuivanen 2014]

Purification:
- recombinant His-tagged enzyme from Escherichia coli strain BL21(DH3) by nickel affinity chromatography; Escherichia coli [Kuivanen 2014]

Application:
- analysis (YjjN can be applied for a quantitative L-galactonate and L-gulonate detection in a coupled reaction with diaphorase); Escherichia coli [Kuivanen 2014]

Names used:
- Bvu0222; Phocaeicola vulgatus [Hobbs 2014]
- L-galactonate dehydrogenase; Escherichia coli, Phocaeicola vulgatus [Kuivanen 2014, Hobbs 2014]
- YjjN; Escherichia coli [Kuivanen 2014]

References:
[Kuivanen 2014] Kuivanen, J.; Richard, P. The yjjN of E. coli codes for an L-galactonate dehydrogenase and can be used for quantification of L-galactonate and L-gulonate (2014), Appl. Biochem. Biotechnol., 173, 1829-1835 .
[Hobbs 2014] Hobbs, M.E.; Williams, H.J.; Hillerich, B.; Almo, S.C.; Raushel, F.M. L-Galactose metabolism in Bacteroides vulgatus from the human gut microbiota (2014), Biochemistry, 53, 4661-4670 .
[Cooper 1979] Cooper, R. The pathway for L-galactonate catabolism in Escherichia coli K-12 (1979), FEBS Lett., 103, 216-220 .